S1pr4, sphingosine-1-phosphate receptor 4 (Mus musculus)

Lipid-related gene in the LIPID MAPS Proteome Database (LMP002938). Gene ID 13611. UniProt Q9Z0L1.

Synonyms: Edg6; Lpc1; S1p4
Alternate names: sphingosine 1-phosphate receptor 4; S1p receptor 4; S1P receptor Edg-6; lysophospholipid receptor C1; sphingosine 1-phosphate receptor Edg-6; endothelial differentiation G-protein coupled receptor 6; endothelial differentiation G-protein-coupled receptor 6
Map Location: 10 C1 10
Summary: This gene encodes a member of the G-protein coupled receptor 1 family. The encoded protein is a receptor for the lysophospholipid sphingosine 1-phosphate. The encoded protein is one of the predominant sphingosine 1-phosphate G-protein coupled receptors expressed in T cells, and it plays a role in suppression of T cell proliferation, generation of cytokines, and potentially other aspects of immune activation. [provided by RefSeq, Feb 2010]
Function: Receptor for the lysosphingolipid sphingosine 1- phosphate (S1P). S1P is a bioactive lysophospholipid that elicits diverse physiological effect on most types of cells and tissues. May be involved in cell migration processes that are specific for lymphocytes (By similarity). {ECO:0000250}.
Similarity: Belongs to the G-protein coupled receptor 1 family. {ECO:0000255 PROSITE-ProRule:PRU00521}.
Subcellular Location: Cell membrane; Multi-pass membrane protein.
Tissue Specificity: Specifically expressed in fetal and adult lymphoid and hematopoietic tissue. Expressed in lung, spleen, thymus and lymph node but absent in other non-lymphatic tissue. Coexpressed with GNA15 at the same relative levels in all tissues examined, with the highest levels in adult spleen and lung. {ECO:0000269 PubMed:12401211}.
KEGG pathways: FoxO signaling pathway
Reactome pathways: G alpha (i) signalling events; Lysosphingolipid and LPA receptors
GO function: G-protein coupled receptor activity (TAS); sphingosine-1-phosphate receptor activity (IEA)
GO process: adenylate cyclase-activating G-protein coupled receptor signaling pathway (IDA)
GO component: integral component of plasma membrane (TAS)
Domains: EDG-6 sphingosine 1-phosphate receptor; G protein-coupled receptor, rhodopsin-like; GPCR, rhodopsin-like, 7TM; Sphingosine 1-phosphate receptor